# PSK2

Organism: Saccharomyces cerevisiae
Source: iPTMnet
Note: the organism is that of the substrates

Substrates (phosphorylation sites) (12):
- AIM21 (Aim21p): S183 (PhosphoGRID); T180 (PhosphoGRID); PMID 17330950, 17563356, 18407956, 19684113, 19779198, 20702584, 21177495
- CAF20 (Caf20p): S58 (PhosphoGRID); S59 (PhosphoGRID); PMID 12372297
- EIS1 (Eis1p): S762 (PhosphoGRID); T767 (PhosphoGRID); PMID 17563356, 20702584, 21177495, 19684113
- ELF1 (Elf1p): S117 (PhosphoGRID); S124 (PhosphoGRID); PMID 17563356, 18407956, 19779198, 19795423, 19823750, 20702584, 21177495
- FPR1 (peptidylprolyl isomerase FPR1): S51 (PhosphoGRID); PMID 17563356, 18407956, 19779198, 21177495
- HBT1 (Hbt1p): S301 (PhosphoGRID); T366 (PhosphoGRID); PMID 19779198, 21177495, 17563356, 18407956
- MDG1 (Mdg1p): S291 (PhosphoGRID); T290 (PhosphoGRID); PMID 15665377, 18407956, 19779198, 19795423, 19823750, 20702584, 21177495, 19684113
- MRH1 (Mrh1p): T295 (PhosphoGRID); PMID 11875433, 15665377, 17287358, 17330950, 17563356, 17761666, 18407956, 19684113, 19779198, 19795423, 19823750, 20702584 and 2 more
- SRO9 (Sro9p): T69 (PhosphoGRID); T71 (PhosphoGRID); PMID 12372297, 19795423, 19823750
- TIF11 (translation initiation complex factor eIF1A): S125 (PhosphoGRID); PMID 12372297, 18407956
- TMA17 (Tma17p): S68 (PhosphoGRID); PMID 17330950, 17563356, 18407956, 19779198, 19795423, 19823750, 20702584, 21126336, 21177495
- UGP1 (UTP glucose-1-phosphate uridylyltransferase): S11 (PhosphoGRID); PMID 11875433, 12372297, 15665377, 17287358, 17330950, 17531808, 18407956, 19779198, 19795423, 19823750, 20489023, 20702584 and 1 more
